Organism: Oceanicola granulosus HTCC2516
Source: RegPrecise 3
Regulator type: RNA regulatory element
Size: 7 genes in 2 operons
Method: comparative genomics reconstruction; positions are relative to the first gene's start codon

Regulated operons:
- ykoF-thiX2-thiZ2-thiY2. Element: CGAACATAACCGGGG... at -99 (score 65.6). Genes: ykoF (OG2516_13249): Additional substrate-binding component of thiamin-regulated ECF transporter for HydroxyMethylPyrimidine; thiX2 (OG2516_13244): Hydroxymethylpyrimidine ABC transporter, transmembrane component; thiZ2 (OG2516_13239): Hydroxymethylpyrimidine ABC transporter, ATPase component; thiY2 (OG2516_13234): Hydroxymethylpyrimidine ABC transporter, substrate-binding component.
- thiB-thiP-thiQ. Element: GCCCCACCTCGGGGT... at -125 (score 67.4). Genes: thiB (OG2516_10591): Thiamin ABC transporter, substrate-binding component; thiP (OG2516_10596): Thiamin ABC transporter, transmembrane component; thiQ (OG2516_10601): Thiamin ABC transporter, ATPase component / Thiamine transport ATP-binding protein thiQ.

Regulon: TPP regulon
Biological process: Thiamine biosynthesis
Effector: Thiamine pyrophosphate
Regulator family: RF00059
Regulog: TPP - Rhodobacterales
